MNXR205110: reaction in the MetaNetX namespace

Reaction: (7Z,10Z,13Z,16Z,19Z)-docosapentaenoyl-CoA + sn-glycerol 3-phosphate = 1-Acylglycerol-3P-7,10,13,16,19-Docosa + CoA
Mass and charge balanced.
Compounds:
- (7Z,10Z,13Z,16Z,19Z)-docosapentaenoyl-CoA (MNXM1104511; chebi:73870), C43H64N7O17P3S, charge -4, SMILES CC/C=C\C/C=C\C/C=C\C/C=C\C/C=C\CCCCCC(=O)SCCNC(=O)CCNC(=O)[C@H](O)C(C)(C)COP(=O)([O-])OP(=O)([O-])OC[C@H]1O[C@@H](N2C=NC3=C2N=CN=C3N)[C@H](O)[C@@H]1OP(=O)([O-])[O-]
- sn-glycerol 3-phosphate (MNXM66; chebi:57597), C3H7O6P, charge -2, SMILES O=P([O-])([O-])OC[C@H](O)CO
- 1-Acylglycerol-3P-7,10,13,16,19-Docosa (MNXM1560502; vmhM:M00459), C25H39O7P, charge -2, SMILES CCC=CCC=CCC=CCC=CCC=CCCCCCC(=O)OC[C@H](O)COP(=O)([O-])[O-]
- CoA (MNXM727276; chebi:57287), C21H32N7O16P3S, charge -4, SMILES CC(C)(COP(=O)([O-])OP(=O)([O-])OC[C@H]1O[C@@H](N2C=NC3=C2N=CN=C3N)[C@H](O)[C@@H]1OP(=O)([O-])[O-])[C@@H](O)C(=O)NCCC(=O)NCCS

The same reaction in each source database:
- VMH HMR_0526: clupanodonyl CoA + Glycerol 3-phosphate => Coenzyme A + 1-Acylglycerol-3P-7,10,13,16,19-Docosa
